Bisphenol A <=> 5-Hydroxybisphenol A
KEGG reaction R06881

## Equation
Bisphenol A <=> 5-Hydroxybisphenol A

## Compounds
* Bisphenol A (C13624, C15H16O2)
* 5-Hydroxybisphenol A (C13626, C15H16O3)

## Substrate-product pairs
* Bisphenol A / 5-Hydroxybisphenol A (RC00046)

## Pathways
* Bisphenol degradation (map00363)
* Microbial metabolism in diverse environments (map01120)

## Comment
* unclear reaction
